Caption: Regulation of ER-stress by p38 and tumor dormancy. (A) Simplified overview of pathways of the UPR relevant to this review. ER-stress induces dissociation of BiP from PERK and IRE1 and their subsequent activation via trans-phosphorylation. IRE1 activation leads to the noncanonical splicing of XBP-1 mRNA, causing a frame-shift in the ORF resulting in a potent transcription factor. Active PERK phosphorylates eIF2α on Ser 51, inhibiting translation and causing G0/G1 arrest. Preferential translation of ATF4 mRNA by phospho-eIF2α also induces (along with XBP1) the expression of UPR genes. P = phospho-group. ERSE = ER stress response element. Dephosphorylation of eIF2α by GADD34-PP1 restores translation. (B) Activation of p38 signaling in HEp3 cells regulates a program that favors growth arrest and survival through the activation of an ER stress response. While p38-dependent activation of PERK-eIF2α pathway coordinates both growth arrest and survival signaling, upregulation of BiP expression inhibits Bax activation and promotes survival and drug resistance in dormant cells without affecting the dormancy of the tumor cells.
Paper: Opposing Roles of Mitogenic and Stress Signaling Pathways in the Induction of Cancer Dormancy. Aparna C. Ranganathan, et al. Cell Cycle. ;5(16):1799-1807. PMC2517052, F3
Pathway figure: Regulation of ER-stress by p38 and tumor dormancy
